Ortholog: CD28 antigen
KEGG ortholog K06470
Symbol: CD28

## Pathways
* Cell adhesion molecules (map04514)
* IgSF CAM signaling (map04517)
* T cell receptor signaling pathway (map04660)
* Intestinal immune network for IgA production (map04672)
* Type I diabetes mellitus (map04940)
* Measles (map05162)
* PD-L1 expression and PD-1 checkpoint pathway in cancer (map05235)
* Autoimmune thyroid disease (map05320)
* Systemic lupus erythematosus (map05322)
* Rheumatoid arthritis (map05323)
* Allograft rejection (map05330)
* Graft-versus-host disease (map05332)
* Viral myocarditis (map05416)

## Diseases
* Disorders of adaptive immunity (H02526)

## Functional classification
* KEGG Orthology (KO) > Brite Hierarchies > Protein families: signaling and cellular processes > Cell adhesion molecules
* KEGG Orthology (KO) > Brite Hierarchies > Protein families: signaling and cellular processes > CD molecules
* Cell adhesion molecules > Immunoglobulin superfamily > Other
* CD molecules > Proteins

## Genes in model organisms
* Homo sapiens (human): CD28
* Mus musculus (house mouse): Cd28
* Rattus norvegicus (rat): Cd28
* Danio rerio (zebrafish): si:dkey-1h24.6

## References
* Aruffo A and Seed B. Molecular cloning of a CD28 cDNA by a high-efficiency COS cell expression system. Proc Natl Acad Sci U S A 84:8573-7 (1987) PMID:2825196
* Blotta MH et al. Cross-linking of the CD40 ligand on human CD4+ T lymphocytes generates a costimulatory signal that up-regulates IL-4 synthesis. J Immunol 156:3133-40 (1996) PMID:8617933
* Chen L. Co-inhibitory molecules of the B7-CD28 family in the control of T-cell immunity. Nat Rev Immunol 4:336-47 (2004) doi:10.1038/nri1349
